Relations of Homo sapiens DNAH17 in Comparative Toxicogenomics Database, through Pathway Commons
This database curates links between chemicals and genes. Its gene-to-gene pairs are inferred by rule, often only because both genes are linked to the same chemical, so the cited papers may not show a direct effect.

DNAH17 is affected by 2,2',4,4'-Tetrabromodiphenyl ether [PMID 31675489]; 2,4,6-tribromophenol [PMID 31675489]; 2,4-dibromophenyl 2,4,6-tribromophenyl ether [PMID 31675489]; 3,3',5,5'-tetrabromobisphenol A [PMID 31675489]; Aflatoxin B2 alpha [PMID 30157460]; Arsenic [PMID 25304211]; CGP 52608 [PMID 28238834]; FR900359 [PMID 37730182]; N(alpha)-methyl-L-tryptophan [PMID 31054353]; aflatoxin B1 [PMID 30157460]; aristolochic acid A [PMID 33212167]; benzo[a]pyrene [PMID 27901495]; birabresib [PMID 35486664]; bisphenol A [PMID 31675489, 32387340, 33376534]; butanal [PMID 26079696]; cisplatin [PMID 27392435]; copper(II) sulfate [PMID 19549813]; cyclosporin A [PMID 25562108]; decabromodiphenyl ether [PMID 31675489]; fulvestrant [PMID 31601247]; iron dichloride [PMID 35984750]; methylarsonous acid [PMID 23876855]; methylisothiazolinone [PMID 31629900]; silicon dioxide [PMID 23806026]; tris(2-butoxyethyl) phosphate [PMID 29024780].
DNAH17 is affected by urethane [PMID 28818685]; valproic acid [PMID 29154799].
DNAH17 is in a complex with RORA.